Reaction class: C6a-C6a:*-C5a:O6a+O6a-O6a+O6a
KEGG reaction class RC01181 (atom-type changes at the reaction centre, the different atoms and the matched atoms)

Substrate-product pairs:
- Pyruvate / Formate
- Formate / 2-Oxobutanoate
- Formate / cis-4-(8-Hydroxypyren-7-yl)-2-oxobut-3-enoate

Reactions:
- Acetyl-CoA + Formate <=> CoA + Pyruvate (R00212)
- 2-Oxobutanoate + CoA <=> Propanoyl-CoA + Formate (R06987)
- cis-4-(8-Hydroxypyren-7-yl)-2-oxobut-3-enoate <=> 10-Oxabenzo[def]chrysen-9-one + Formate (R09185)

Pathways:
- Pyruvate metabolism (rn00620)

Orthologs:
- formate C-acetyltransferase [EC:2.3.1.54] (K00656)
